EC 2.5.1.116: homogentisate geranylgeranyltransferase (BRENDA)
BRENDA pathways: vitamin E metabolism
MetaCyc pathways: vitamin E biosynthesis (tocotrienols)

Protein:
- Hordeum vulgare, Hordeum vulgare cv. Morex, Arabidopsis thaliana, Oryza sativa [Yang 2011, Zhang 2013, Fasahat 2013]
- A0A0K2GUQ2; Elaeis guineensis [Kong 2016]
- A0A0K2GVI7; Elaeis oleifera [Kong 2016]
- HGGT (Q0DAK7) (cv. Koshihikari, cv. Akitakomachi); Oryza sativa Japonica Group [Matsuzuka 2013]
- HGGT (Q7XB14) (cv.Barsoy); Hordeum vulgare [Cahoon 2003]
- slr1736 (P73726); Synechocystis sp. [Collakova 2001]

Natural substrates and products:
- geranylgeranyl diphosphate + homogentisate -> diphosphate + 6-geranylgeranyl-2-methylbenzene-1,4-diol + CO2 (the enzyme is involved in the biosynthesis of the vitamin E, tocotrienols. It uses primarily geranylgeranyl diphosphate as a substrate, but is capable of generating the 2-methyl-6-phytylbenzoquinol precursor of tocopherols, particularly in the presence of elevated ratios of phytyl diphosphate:geranylgeranyl diphosphate); Hordeum vulgare, Hordeum vulgare cv. Morex [Yang 2011]

Substrates and products:
- no substrate: solanesyl diphosphate; Synechocystis sp. [Collakova 2001]
- geranylgeranyl diphosphate + homogentisate -> diphosphate + 6-geranylgeranyl-2-methylbenzene-1,4-diol + CO2 (about 18% of the activity with phythyl diphosphate); Synechocystis sp. [Collakova 2001]
- geranylgeranyl diphosphate + homogentisate -> diphosphate + 6-geranylgeranyl-2-methylbenzene-1,4-diol + CO2 (the enzyme is six times more active (Vmax) with geranylgeranyl diphosphate than with phytyl diphosphate. Small difference in Km-value of geranylgeranyl diphosphate and phytyl diphosphate); Hordeum vulgare, Hordeum vulgare cv. Morex [Yang 2011]
- phytyl diphosphate + homogentisate -> diphosphate + 2-methyl-6-phytylbenzene-1,4-diol + CO2 (preferred substrate); Synechocystis sp. [Collakova 2001]

Metals and ions:
- Mg2+ (required); Hordeum vulgare [Yang 2011]

KM:
- 0.00014 mM for geranylgeranyl diphosphate (pH and temperature not specified in the publication); Hordeum vulgare [Yang 2011]

Function:
- physiological function (SLR1736 gene disruption does not lead to significant differences in cellular plastoquinone, phylloquinone, and chlorophyll levels, but causes absence of tocopherols without affecting plastoquinone-9 levels); Synechocystis sp. [Collakova 2001]
- physiological function (combined expression of hydroxyphenylpyruvate dioxygenase/bi-functional chorismate mutase/prephenate dehydrogenase and homogentisate geranylgeranyl transferase in Arabidopsis leaves and seeds results in large additive increases in vitamin E production, indicating that homogentisate concentrations limit homogentisate geranylgeranyl transferase-catalyzed tocotrienol synthesis); Arabidopsis thaliana [Zhang 2013]
- physiological function (the enzyme is involved in the biosynthesis of the vitamin E, tocotrienols); Hordeum vulgare [Yang 2011]
- physiological function (tocotrienol precursors such as homogentisate and geranylgeranyl diphosphate decrease during maturation of the grain. HGGT is an essential, but not limiting factor for tocotrienol biosynthesis, and tocotrienol precursors can regulate the tocotrienol level in grain); Oryza sativa Japonica Group [Matsuzuka 2013]
- physiological function (transgenic expression of the barley homogentisic acid geranylgeranyl transferase in Arabidopsis thaliana leaves results in accumulation of tocotrienols, which are absent from leaves of nontransformed plants, and a 10- to 15fold increase in total tocotrienols plus tocopherols. Overexpression of the barley enzyme in corn seeds results in an increase in tocotrienol and tocopherol content of as much as 6fold); Hordeum vulgare [Cahoon 2003]

Expression:
- expression analysis of HGGT in a set of contrasting red pericarp and light brown rice genotypes of advanced breeding lines together with their parents. Genotype G37 (red pericarp) shows higher expression than G7 (light brown) and G33 (red pericarp) at milky and mature grain development stages but lower than both parents. The transcript levels are comparatively low in mature grain; Oryza sativa [Fasahat 2013]

Localisation:
- plastid (in seeds); Hordeum vulgare [Yang 2011]

Source tissue:
- endosperm (expressed primarily in seed endosperm); Hordeum vulgare [Yang 2011]
- kernel (genotype G37 (red pericarp) shows higher expression than G7 (light brown) and G33 (red pericarp) at milky and mature grain development stages but lower than both parents. The transcript levels are comparatively low in mature grain); Oryza sativa [Fasahat 2013]
- kernel (grain tocotrienol and HGGT levels increase in the early stage and then reach a plateau); Oryza sativa Japonica Group [Matsuzuka 2013]
- kernel (preferential expression in mesocarp and kernel tissues); Elaeis guineensis, Elaeis oleifera [Kong 2016]
- mesocarp (preferential expression in mesocarp and kernel tissues); Elaeis guineensis, Elaeis oleifera [Kong 2016]
- seed (expressed primarily in seed endosperm); Hordeum vulgare [Yang 2011]

Variants:
- synthesis (combined expression of hydroxyphenylpyruvate dioxygenase/bi-functional chorismate mutase/prephenate dehydrogenase and homogentisate geranylgeranyl transferase in Arabidopsis leaves and seeds results in large additive increases in vitamin E production, indicating that homogentisate concentrations limit homogentisate geranylgeranyl transferase-catalyzed tocotrienol synthesis); Arabidopsis thaliana [Zhang 2013]

Subunits:
- X * 51600, calculated; Elaeis guineensis, Elaeis oleifera [Kong 2016]

Molecular weight:
- 51600 Da (X * 51600, calculated); Elaeis guineensis, Elaeis oleifera [Kong 2016]

pI:
- 9.5 (calculated); Elaeis guineensis, Elaeis oleifera [Kong 2016]

Cloning:
- expressed under the control of the polyhedron promoter in Sf-9 cells using baculovirus-mediated transfection; Hordeum vulgare [Yang 2011]

Application:
- nutrition (tocochromanol analysis in a set of contrasting red pericarp and light brown rice genotypes of advanced breeding lines together with their parents. The content of tocochromaols decreases in the order gamma-tocotrienol, alpha-tocopherol, alpha-tocotrienol, gamma-tocopherol, delta-tocotrienol, and total E vitamin content ranges from 10.30 to 31.65 microg/g); Oryza sativa [Fasahat 2013]

Names used:
- HGGT; Hordeum vulgare, Oryza sativa Japonica Group [Yang 2011, Cahoon 2003, Matsuzuka 2013]
- homogentisic acid geranylgeranyl transferase; Hordeum vulgare [Cahoon 2003]
- Hppt; Elaeis guineensis, Elaeis oleifera [Kong 2016]
- slr1736; Hordeum vulgare [Yang 2011]

References:
[Yang 2011] Yang, W.; Cahoon, R.E.; Hunter, S.C.; Zhang, C.; Han, J.; Borgschulte, T.; Cahoon, E.B. Vitamin E biosynthesis: functional characterization of the monocot homogentisate geranylgeranyl transferase (2011), Plant J., 65, 206-217.
[Collakova 2001] Collakova, E.; DellaPenna, D. Isolation and functional analysis of homogentisate phytyltransferase from Synechocystis sp. PCC 6803 and Arabidopsis (2001), Plant Physiol., 127, 1113-1124.
[Cahoon 2003] Cahoon, E.B.; Hall, S.E.; Ripp, K.G.; Ganzke, T.S.; Hitz, W.D.; Coughlan, S.J. Metabolic redesign of vitamin E biosynthesis in plants for tocotrienol production and increased antioxidant content (2003), Nat. Biotechnol., 21, 1082-1087.
[Zhang 2013] Zhang, C.; Cahoon, R.E.; Hunter, S.C.; Chen, M.; Han, J.; Cahoon, E.B. Genetic and biochemical basis for alternative routes of tocotrienol biosynthesis for enhanced vitamin E antioxidant production (2013), Plant J., 73, 628-639.
[Matsuzuka 2013] Matsuzuka, K.; Kimura, E.; Nakagawa, K.; Murata, K.; Kimura, T.; Miyazawa, T. Investigation of tocotrienol biosynthesis in rice (Oryza sativa L.) (2013), Food Chem., 140, 91-98.
[Fasahat 2013] Fasahat, P.; Abdullah, A.; Muhammad, K.; Wickneswari, R. Expression of a key gene involved in the biosynthetic pathway of vitamin E in red pericarp and white rice grains (2013), Int. Food Res. J., 20, 3395-3401.
[Kong 2016] Kong, S.; Abdullah, S.; Ho, C.; Amiruddin, M. Molecular cloning, gene expression profiling and in silico sequence analysis of Vitamin E biosynthetic genes from the oil palm (2016), Plant Gene, 5, 100-108.